Methylated amine
KEGG compound C02436

Properties:
  Formula: CH4NR

Reactions:
  S-Adenosyl-L-methionine + Amine <=> S-Adenosyl-L-homocysteine + Methylated amine (R02808, EC 2.1.1.49)

Comment:
  Generic compound in reaction hierarchy

Cross-references:
  PubChem: 5461
